# L-carnitinamide amidohydrolase
KEGG reaction R01922

## Equation
L-Carnitinamide + H2O <=> L-Carnitine + Ammonia + H+

## Compounds
H2O (C00001, H2O)
Ammonia (C00014, NH3)
H+ (C00080, H)
L-Carnitine (C00318, C7H15NO3)
L-Carnitinamide (C02290, C7H17N2O2)

## Substrate-product pairs
L-Carnitine / L-Carnitinamide (RC00010)

## Enzymes
carnitinamidase (EC 3.5.1.73)

## Cross-references
RHEA: 17540
